One lipid class (a kind of Ganglioside), from SwissLipids.
SMILES: [C@@]1(O[C@H]2[C@H]([C@H](O[C@H]([C@@H]2O)O[C@@H]3[C@H](O[C@@H](OC[C@@H]([C@@H](*)O)NC(=O)*)[C@@H]([C@H]3O)O)CO)CO)O[C@H]4[C@@H]([C@H]([C@@H](O)[C@H](O4)CO)O)NC(C)=O)(O[C@H]([C@H](NC(=O)CO)[C@H](C1)O)[C@@H]([C@H](O)CO)O)C([O-])=O

The entry described above is N-acetyl-beta-D-galactosaminyl-(1->4)-[alpha-N-glycoloylneuraminosyl-(2->3)]-beta-D-galactosyl-(1->4)-beta-D-glucosyl-(11')-ceramide(1-).